Organism: Mus musculus
Source: CORUM 5.0

Subunits:
1. Gata1
2. Lmo2
3. Tal1
4. Tcf3

Complex: Gata1-Tal1-Tcf3-Lmo2 complex